A KEGG ortholog group

## Functional classification
  KEGG Orthology (KO) > Not Included in Pathway or Brite > Unclassified: signaling and cellular processes > Structural proteins

This ortholog is phosphoglucomutase-like protein 5.
KEGG ortholog K15636
Symbol: PGM5

## Genes in model organisms
  Homo sapiens (human): PGM5
  Mus musculus (house mouse): Pgm5
  Rattus norvegicus (rat): Pgm5
  Danio rerio (zebrafish): pgm5

## References
  Moiseeva EP et al. A novel dystrophin/utrophin-associated protein is an enzymatically inactive member of the phosphoglucomutase superfamily. Eur J Biochem 235:103-13 (1996) PMID:8631316
